Slit2 (MGI:MGI:1315205)
GO-CAM causal activity model. Organism: Mus musculus.

Annotated activities:
- Slit2 has chemorepellent activity [PMID 14960623]
- Slit2 acts causally upstream of or within in utero embryonic development [PMID 18829537]
- Slit2 acts causally upstream of or within metanephros development (results in development of ureteric bud) [PMID 15130495]
- Slit2 acts causally upstream of or within axonogenesis [PMID 12097499]
- Slit2 acts causally upstream of or within axon guidance [PMID 12954717]
- Slit2 acts causally upstream of or within telencephalon cell migration [PMID 14960623]
- Slit2 acts causally upstream of or within retinal ganglion cell axon guidance [PMID 16828733]
- Slit2 acts causally upstream of or within kidney development [PMID 27002738]
- Slit2 acts causally upstream of or within negative regulation of cell population proliferation [PMID 18829537]
- Slit2 acts causally upstream of or within neuron projection morphogenesis [PMID 11804571]
- Slit2 acts causally upstream of or within olfactory bulb development [PMID 12097499]
- Slit2 acts causally upstream of or within mammary gland duct morphogenesis [PMID 16439476]
- Slit2 acts causally upstream of or within negative regulation of axon extension (occurs in main olfactory bulb) [PMID 12879062]
- Slit2 acts causally upstream of or within mammary duct terminal end bud growth [PMID 16439476]
- Slit2 acts causally upstream of or within cell-cell adhesion [PMID 16439476]
- Slit2 acts causally upstream of or within axon guidance (occurs in spinal cord) [PMID 15091338]
- Slit2 acts causally upstream of or within retinal ganglion cell axon guidance (occurs in optic chiasma; occurs in retinal ganglion cell) [PMID 11804570]
- Slit2 acts causally upstream of or within dorsal/ventral axon guidance [PMID 11804571]
- Slit2 acts causally upstream of or within negative chemotaxis [PMID 12097499]
- Slit2 acts causally upstream of or within negative regulation of gene expression [PMID 18829537]
- Slit2 acts causally upstream of or within retinal ganglion cell axon guidance (occurs in retinal ganglion cell; occurs in brain) [PMID 11804570]
- Slit2 has protein binding; input Dag1; occurs in future spinal cord [PMID 23217742]
- Slit2 has signaling receptor binding [PMID 12954717]
Other statements:
- Slit2 (located in extracellular region) [PMID 12954717]